DAD1: innate immunity interactions
Curated in InnateDB. Organism: Homo sapiens.

- ADRB2 physically associates with DAD1 (physical association). affinity chromatography technology, epithelial cell, embryonic kidney cell line, PMID 23798571
- EEB physically associates with DAD1 (physical association). anti bait coimmunoprecipitation, epithelial cell, prostate gland, PMID 24457600